Curated chemical-gene interactions, Comparative Toxicogenomics Database
Organism: Equus caballus

The compound results in increased activity of protein:
- MPO (PMID 10407471)

Compound: Castor Oil (MeSH D002368)
